Signaling in Macrophage Activation (SBML model, repository soli/trap-spaces-as-siphons) (part 1 of 4)

Publication: PMID 18433497

BACKGROUND: The complex yet flexible cellular response to pathogens is orchestrated by the interaction of multiple signalling and metabolic pathways. The molecular regulation of this response has been studied in great detail but comprehensive and unambiguous diagrams describing these events are generally unavailable. Four key signalling cascades triggered early-on in the innate immune response are the toll-like receptor, interferon, NF-kappaB and apoptotic pathways, which co-operate to defend cells against a given pathogen. However, these pathways are commonly viewed as separate entities rather than an integrated network of molecular interactions. RESULTS: Here we describe the construction of a logically represented pathway diagram which attempts to integrate these four pathways central to innate immunity using a modified version of the Edinburgh Pathway Notation. The pathway map is available in a number of electronic formats and editing is supported by yEd graph editor software. CONCLUSION: The map presents a powerful visual aid for interpreting the available pathway interaction knowledge and underscores the valuable contribution well constructed pathway diagrams make to communicating large amounts of molecular interaction data. Furthermore, we discuss issues with the limitations and scalability of pathways presented in this fashion, explore options for automated layout of large pathway networks and demonstrate how such maps can aid the interpretation of functional studies.

Compartments: extracellular; cytosol

Species
- Bacteria [extracellular]: symbol S_15; fixed
- TNF [extracellular]: symbol S_28; fixed. tumor necrosis factor (TNF superfamily, member 2) UniProt Accession ID: P01375
- CASP6_Activator [extracellular]: symbol S_32; fixed
- FASLG [extracellular]: symbol S_67; fixed. Fas ligand (TNF superfamily, member 6) UniProt Accession ID: P48023
- CASP3_Activator [extracellular]: symbol S_100; fixed
- Virus [extracellular]: symbol S_117; fixed
- CD40LG [extracellular]: symbol S_124; fixed
- IFNA [extracellular]: symbol S_127; fixed. Uniprot ID: P01562 Uniprot ID: P01563 Uniprot ID: P32881 Uniprot ID:&
- TNFSF13B [extracellular]: symbol S_129; fixed
- IFNB1 [extracellular]: symbol S_135; fixed. Uniprot ID: P01574
- TNFSF10 [extracellular]: symbol S_142; fixed
- Mitochondrial_Activator [extracellular]: symbol S_146; fixed
- RELA_NFKB1_Activator [extracellular]: symbol S_172; fixed
- CASP7_Activator [extracellular]: symbol S_193; fixed
- ILIB [extracellular]: symbol S_252; fixed
- External_Activator [extracellular]: symbol S_259; fixed
- IRF2_Activator [extracellular]: symbol S_265; fixed
- IFNG [extracellular]: symbol S_288; fixed. Interferon, gamma [Homo sapiens(human)] UniProt Accession ID: P01579 Gene
- IRF1_IRF1_Activator [extracellular]: symbol S_301; fixed
- dsRNA [cytosol]: symbol S_1; initial 0; levels 0-1
- IRF1gene [cytosol]: symbol S_2; initial 0; levels 0-1. Uniprot ID: P10914
- RELAp65_NFBK1p50nucleus [cytosol]: symbol S_3; initial 0; levels 0-1
- PSMB9gene [cytosol]: symbol S_4; initial 0; levels 0-1. Uniprot ID: P28065
- ProCASP10 [cytosol]: symbol S_5; initial 0; levels 0-1
- TLR3_TLR3 [cytosol]: symbol S_6; initial 0; levels 0-1. Uniprot ID: O15455
- CASP7nucleus [cytosol]: symbol S_7; initial 0; levels 0-1
- STAT1_STAT1nucleus_p2 [cytosol]: symbol S_8; initial 0; levels 0-1
- TNFSF10_TNFSF10B_FADD [cytosol]: symbol S_9; initial 0; levels 0-1
- ssRNA [cytosol]: symbol S_10; initial 0; levels 0-1
- IRF5_IRF5nucleus [cytosol]: symbol S_11; initial 0; levels 0-1. Uniprot ID: Q13568
- TNFRSF10Bgene [cytosol]: symbol S_12; initial 0; levels 0-1. Uniport ID: O14763
- PDCD8nucleus [cytosol]: symbol S_13; initial 0; levels 0-1. Uniport ID: O95831
- FAF1 [cytosol]: symbol S_14; initial 0; levels 0-1. Uniprot ID: Q9UNN5
- CASP6cytoplasm [cytosol]: symbol S_16; initial 0; levels 0-1. Uniprot ID: P55212
- TNFSF13B_TNFRSF17 [cytosol]: symbol S_17; initial 0; levels 0-1. Uniprot ID: Q9Y275 Uniprot ID: Q02223
- OAS1gene [cytosol]: symbol S_18; initial 0; levels 0-1. Uniprot ID: P00973
- CBP [cytosol]: symbol S_19; initial 0; levels 0-1. membrane-anchored scaffold protein for Csk
- PRKCZ [cytosol]: symbol S_20; initial 0; levels 0-1. Uniprot ID: Q05513
- TLR5 [cytosol]: symbol S_21; initial 0; levels 0-1. Uniport ID: O60602
- NFKB2p52_NFKB2p52nucleus [cytosol]: symbol S_22; initial 0; levels 0-1. Uniprot ID: Q00653
- NFKB2p52_RELBnucleus [cytosol]: symbol S_23; initial 0; levels 0-1. Uniprot ID: Q00653 Uniprot ID: Q01201
- TYK2 [cytosol]: symbol S_24; initial 0; levels 0-1. Uniprot ID: P29597
- FADD [cytosol]: symbol S_25; initial 0; levels 0-1. Fas (TNFRSF6)-associated via death domain [Homo sapiens(human)] Uniprot ID: Q13158
- ProCASP2 [cytosol]: symbol S_26; initial 0; levels 0-1
- IRF3_IRF7nucleus [cytosol]: symbol S_27; initial 0; levels 0-1. Uniprot ID: Q14653 Uniprot ID: Q92985
- TLR7 [cytosol]: symbol S_29; initial 0; levels 0-1. Uniprot ID: Q9NYK1
- EIF2AK2gene [cytosol]: symbol S_30; initial 0; levels 0-1. Uniprot ID: P19525
- SP100gene [cytosol]: symbol S_31; initial 0; levels 0-1. Uniprot ID: P23497
- TLR4_TICAM1_TICAM2 [cytosol]: symbol S_33; initial 0; levels 0-1. Uniprot ID: O00206 Uniprot ID: Q8IUC6 Uniprot ID: Q86XR7
- ILIB_IL1R1_MYD88_IRAK1_IRAK4 [cytosol]: symbol S_34; initial 0; levels 0-1
- IFNAR [cytosol]: symbol S_35; initial 0; levels 0-1. Uniprot ID: P17181 Uniprot ID: P48551
- PRKRAgene [cytosol]: symbol S_36; initial 0; levels 0-1. Uniport ID: O75569
- IKBKG [cytosol]: symbol S_37; initial 0; levels 0-1. Uniprot ID: Q9Y6K9
- IRF3_IRF5nucleus [cytosol]: symbol S_38; initial 0; levels 0-1. Uniprot ID: Q14653 Uniprot ID: Q13568
- HTRA2cytoplasm [cytosol]: symbol S_39; initial 0; levels 0-1. Uniprot ID: O43464
- BBC3gene [cytosol]: symbol S_40; initial 0; levels 0-1. Uniprot ID: Q9BXH1
- DFFA [cytosol]: symbol S_41; initial 0; levels 0-1. Uniprot ID: O00273
- IFNAR1 [cytosol]: symbol S_42; initial 0; levels 0-1. Uniprot ID: P17181
- TP53nucleus [cytosol]: symbol S_43; initial 0; levels 0-1. Uniprot ID: P04637
- IRF3_IRF7cytoplasm [cytosol]: symbol S_44; initial 0; levels 0-1. Uniprot ID: Q14653 Uniprot ID: Q92985
- CASP10 [cytosol]: symbol S_45; initial 0; levels 0-1. Uniprot ID: Q92851
- MAP3K7IP1 [cytosol]: symbol S_46; initial 0; levels 0-1. Uniprot ID: Q15750
- TNFSF10_TNFRSF10A_FADD [cytosol]: symbol S_47; initial 0; levels 0-1
- CHUK [cytosol]: symbol S_48; initial 0; levels 0-1. Uniprot ID: O15111
- IRF3_IRF3cytoplasm [cytosol]: symbol S_49; initial 0; levels 0-1. Uniprot ID: Q14653
- Diacyl_Lipopeptides [cytosol]: symbol S_50; initial 0; levels 0-1. Uniprot ID: Q14185
- SOCS3 [cytosol]: symbol S_51; initial 0; levels 0-1. Suppressor of cytokine signaling 3 Uniprot ID: O14543 Gene Name: SOCS3
- IFNGR [cytosol]: symbol S_52; initial 0; levels 0-1. interferon gamma receptor 1 [Homo sapiens
- IRF1_IRF1nucleus [cytosol]: symbol S_53; initial 0; levels 0-1. Uniprot ID: P10914
- RELA_p65 [cytosol]: symbol S_54; initial 0; levels 0-1
- Apoptosis [cytosol]: symbol S_55; initial 0; levels 0-1. Represents the cell event: apoptosis [1, 2].
- IRF5_IRF7nucleus [cytosol]: symbol S_56; initial 0; levels 0-1. Uniprot ID: Q13568 Uniprot ID: Q92985
- TLR7_MYD88_TRAF6_IRF5 [cytosol]: symbol S_57; initial 0; levels 0-1. Uniprot ID: Q9NYK1 Uniprot ID: Q99836 Uniprot ID: Q9Y4K3
- IRF8 [cytosol]: symbol S_58; initial 0; levels 0-1. Uniprot ID: Q02556
- tBID [cytosol]: symbol S_59; initial 0; levels 0-1
- CREBBP [cytosol]: symbol S_60; initial 0; levels 0-1. Uniprot ID: Q92793
- RPS6KA5 [cytosol]: symbol S_61; initial 0; levels 0-1. Uniport ID: O75582
- TLR4 [cytosol]: symbol S_62; initial 0; levels 0-1. Uniprot ID: O00206
- CASP2 [cytosol]: symbol S_63; initial 0; levels 0-1. Uniprot ID: P42575
- TNF_TNFRSF1A_FADD_TRADD_TRAF2_RIPK1 [cytosol]: symbol S_64; initial 0; levels 0-1
- ISGF3cytoplasm [cytosol]: symbol S_65; initial 0; levels 0-1. Uniport ID: Q00978
- IFIT1gene [cytosol]: symbol S_66; initial 0; levels 0-1. Uniprot ID: P09914
- RELAp65_NFKB1p50cytoplasm [cytosol]: symbol S_68; initial 0; levels 0-1
- G1P2gene [cytosol]: symbol S_69; initial 0; levels 0-1. Uniprot ID: P05161
- IRAK1 [cytosol]: symbol S_70; initial 0; levels 0-1. Uniprot ID: P51617
- SOCS1 [cytosol]: symbol S_71; initial 0; levels 0-1. Suppressor of cytokine signaling 1 Uniprot ID: O15524 Gene Name: SOCS1
- APAF1_CYCS [cytosol]: symbol S_72; initial 0; levels 0-1. Uniprot ID: O14727 Uniprot ID: P99999
- DNA_Fragmentation [cytosol]: symbol S_73; initial 0; levels 0-1
- CCL5gene [cytosol]: symbol S_74; initial 0; levels 0-1. Uniprot ID: P13501
- HLA_Bgene [cytosol]: symbol S_75; initial 0; levels 0-1
- TLR1_TLR2_TIRAP_MYD88_IRAK2_IRAK1_IRAK4 [cytosol]: symbol S_76; initial 0; levels 0-1
- CXCL9gene [cytosol]: symbol S_77; initial 0; levels 0-1. Uniprot ID: Q07325
- MAP3K7IP2 [cytosol]: symbol S_78; initial 0; levels 0-1. Uniprot ID: Q9NYJ8
- ProCASP6 [cytosol]: symbol S_79; initial 0; levels 0-1
- G1P3gene [cytosol]: symbol S_80; initial 0; levels 0-1. Uniprot ID: P09912
- GBP1gene [cytosol]: symbol S_81; initial 0; levels 0-1. Uniprot ID: P32455
- TNFRSF1A [cytosol]: symbol S_82; initial 0; levels 0-1. Uniprot ID: P19438
- RELB [cytosol]: symbol S_83; initial 0; levels 0-1. Uniport ID: Q01201
- TLR7_TLR7 [cytosol]: symbol S_84; initial 0; levels 0-1. Uniprot ID: Q9NYK1
- IFR5gene [cytosol]: symbol S_85; initial 0; levels 0-1
- TNFSF10_TNFSF10B [cytosol]: symbol S_86; initial 0; levels 0-1
- JAK1 [cytosol]: symbol S_87; initial 0; levels 0-1. Janus kinase 1
- STAT1 [cytosol]: symbol S_88; initial 0; levels 0-1. Signal transducer and activator of transcription 1 Uniport ID: P42224 Gene Name: STAT1
- ProCASP8 [cytosol]: symbol S_89; initial 0; levels 0-1
- TRAF2cytoplasm [cytosol]: symbol S_90; initial 0; levels 0-1. Uniport ID: Q12933
- PDCD8cytoplasm [cytosol]: symbol S_91; initial 0; levels 0-1. Uniport ID: O95831
- TRAF3 [cytosol]: symbol S_92; initial 0; levels 0-1. Uniprot ID: Q13114
- CASP7cytoplasm [cytosol]: symbol S_93; initial 0; levels 0-1. Uniprot ID: P55210
- IRF1cytoplasm [cytosol]: symbol S_94; initial 0; levels 0-1. Uniprot ID: P10914
- BCL2L1mitochondria [cytosol]: symbol S_95; initial 0; levels 0-1. Uniprot ID: Q07817
- IL15gene [cytosol]: symbol S_96; initial 0; levels 0-1. Uniprot ID: P40933
- PLSCR1gene [cytosol]: symbol S_97; initial 0; levels 0-1. Uniprot ID: O15162
- ENDOGnucleus [cytosol]: symbol S_98; initial 0; levels 0-1. Uniprot ID: Q14249
- GAS2 [cytosol]: symbol S_99; initial 0; levels 0-1. Uniprot ID: O43903
- PDCD8_HSPA1A [cytosol]: symbol S_101; initial 0; levels 0-1. Uniprot ID: O95831 Uniprot ID: P08107
- Triacyl_Lipopeptides [cytosol]: symbol S_102; initial 0; levels 0-1
- TRAF2gene [cytosol]: symbol S_103; initial 0; levels 0-1. Uniport ID: Q12933
- TLR3_TICAM1_TICAM2_RIPK1 [cytosol]: symbol S_104; initial 0; levels 0-1. Uniprot ID: O15455 Uniprot ID: Q8IUC6 Uniprot ID: Q86XR7 Uniprot ID: Q13546
- TNFRSF1B [cytosol]: symbol S_105; initial 0; levels 0-1. Uniprot ID: P20333
- PKC [cytosol]: symbol S_106; initial 0; levels 0-1. The protein kinase c family consists of 15 isozymes in humans [49]. Protein Kinase C alpha Uniprot ID: P17252 Gene Name: PRKCA Gene ID:5578
- IRF7_IRF7nucleus [cytosol]: symbol S_107; initial 0; levels 0-1
- MAP3K14 [cytosol]: symbol S_108; initial 0; levels 0-1. Uniprot ID: Q99558
- TRAF5 [cytosol]: symbol S_109; initial 0; levels 0-1. Uniprot ID: O00463
- BIRC4gene [cytosol]: symbol S_110; initial 0; levels 0-1. Uniprot ID: P98170
- MAP3K7 [cytosol]: symbol S_111; initial 0; levels 0-1. Uniprot ID: Q99759 null null null
- HIST2H4gene [cytosol]: symbol S_112; initial 0; levels 0-1. Uniprot ID: P62805
- TIRAP [cytosol]: symbol S_113; initial 0; levels 0-1. Uniprot ID: P58753
- CASP3cytoplasm [cytosol]: symbol S_114; initial 0; levels 0-1. Uniprot ID: Q95ND5
- TLR1_TLR2 [cytosol]: symbol S_115; initial 0; levels 0-1
- PRKRA [cytosol]: symbol S_116; initial 0; levels 0-1. Uniprot ID: O75569
- MYD88 [cytosol]: symbol S_118; initial 0; levels 0-1. Myeloid differentiation primary response 88 [Homo sapiens(human)] Uniprot ID: Q99836
- IRF3 [cytosol]: symbol S_119; initial 0; levels 0-1. Unprot ID: Q14653
- BCL3 [cytosol]: symbol S_120; initial 0; levels 0-1. Uniprot ID: P20749
- TICAM2 [cytosol]: symbol S_121; initial 0; levels 0-1. Uniprot ID: Q86XR7
- RIPK3 [cytosol]: symbol S_122; initial 0; levels 0-1. Uniport ID: Q9Y572
- APAF1 [cytosol]: symbol S_123; initial 0; levels 0-1. Apoptotic peptidase activating factor 1 [Homo sapiens(human)] Uniprot ID: O14727
- RIPK1 [cytosol]: symbol S_125; initial 0; levels 0-1. Uniport ID: Q13546
- IPARP [cytosol]: symbol S_126; initial 0; levels 0-1
- APAF1gene [cytosol]: symbol S_128; initial 0; levels 0-1
- TLR9 [cytosol]: symbol S_130; initial 0; levels 0-1. Uniprot ID: Q9NR96
- CIITAgene [cytosol]: symbol S_131; initial 0; levels 0-1. Uniprot ID: P33076
- IRF5_IRF7cytoplasm [cytosol]: symbol S_132; initial 0; levels 0-1. Uniprot ID: Q13568 Uniprot ID: Q92985
- TLR5_TLR5 [cytosol]: symbol S_133; initial 0; levels 0-1. Uniprot ID: O60602